Compound: Glutaredoxin disulfide
KEGG compound C07293

Reactions
  Arsenate ion + Glutaredoxin <=> Arsenite + Glutaredoxin disulfide (R05747, EC 1.20.4.1)
  S-Sulfo-L-cysteine + Glutaredoxin <=> L-Cysteine + Sulfite + Glutaredoxin disulfide (R10409)
  Glutaredoxin + ROOH <=> Glutaredoxin disulfide + H2O + ROH (R12571, EC 1.11.1.25)

Comment
  Generic compound in reaction hierarchy

Cross-references
  PubChem: 9502
